probable ATP-binding component of ABC transporter (PA0136)

Organism: Pseudomonas aeruginosa PAO1
Location: Cytoplasmic Membrane
Specific function: ATP binding, ATPase activity

Gene Ontology:
Function: ATP binding; ATPase activity